DENND1B: pathway-derived functional interactions
Reactome functional interaction network. Organism: Homo sapiens.

DENND1B acts on [catalysis] CHM, CHML, GDI1, GDI2, RAB35.